# Glucosidase II complex
Organism: Schizosaccharomyces pombe 972h-
Complex Portal accession: CPX-26751

Glycoside hydrolase which catalyzes trimming of the terminal glucose residues of N‐glycan in glycoprotein processing in the endoplasmic reticulum. Glc3Man9GlcNAc2 is attached to nascent glycoproteins and presents various carbohydrate epitopes to lectins operating as molecular chaperones, cargo receptors, and degradation mediators. The D1 branch of the initial glycoform is capped by a triglucosyl moiety, Glc-alpha1,2-Glc-alpha1,3-Glc. Glucosidase I (Q9C0Y4) removes the outermost alpha1,2-linked glucose from the D1 branch and then glucosidase II trims the second and third alpha1,3-linked glucose residues by catalyzing hydrolyses at the Glc-alpha1,3-Glc and Glc-alpha1,3-Man glycosidic linkages. This triggers disengagement of glycoproteins from chaperone complexes for anterograde transport to the Golgi apparatus if they are successfully folded.

Gene Ontology: N-glycan processing (GO:0006491); glucosidase II complex (GO:0017177); Glc2Man9GlcNAc2 oligosaccharide glucosidase activity (GO:0106407)

Components:
- gls2 (Glucosidase 2 subunit alpha, UniProt Q9US55)
- gtb1 (Glucosidase 2 subunit beta, UniProt Q9USH8)

EC: 3.2.1.207
Rhea reactions: RHEA:55996, RHEA:56000
Evidence: biological system reconstruction evidence based on inference from background scientific knowledge used in manual assertion (ECO:0005547)
References: PMID 21471007, PMID 19605557